Pathway figure: Cone-specific Visual Cycle
Paper: The Cone-specific Visual Cycle. Jin-Shan Wang, et al. Prog Retin Eye Res. ;30(2):115-128. PMC3073571, Figure 8
Text mining of the figure suggests these Homo sapiens genes: RPE65, LRAT, RPE

Caption: After photolysis, all-trans RAL is reduced to all-trans ROL by RDH in cone outer segment. All-trans ROL can be either transported to the RPE cells and recycled to 11-cis RAL via the canonical visual cycle (refer to text and ), or transported to Müller cells where it is enzymatically converted to 11-cis ROL. 11-cis ROL is transferred back to cone inner segment, and then moves along the inner segment to the outer segment, where it is oxidized by an unidentified RDH to 11-cis RAL for pigment regeneration. The key enzymes, such as RDH and Isomerase II, in this pathway have not been identified. The role of the retinoid binding proteins CRALBP, CRBP, and IRBP in the retina visual cycle still needs to be determined.
